TIMM17B: pathway-derived functional interactions
Reactome functional interaction network. Organism: Homo sapiens.

- TIMM17B is acted on by [catalysis] PMPCA, PMPCB.
- TIMM17B is functionally linked, without direction, to [same complex, shared input] NDUFB8, OTC.
- TIMM17B is functionally linked, without direction, to [same complex] DNAJC19, GRPEL1, GRPEL2, HSPA9, PAM16, TIMM21, TIMM23, TIMM44, TIMM50.